MNXR176075: RXN-11538.c

Reaction: H(+) + typhasterol + O2 + NADPH = NADP(+) + 7-oxatyphasterol + H2O
Mass and charge balanced.
Compounds:
- H(+) (MNXM1; mnx:PROTON), H, charge 1, SMILES [H+]
- typhasterol (MNXM479117; chebi:27173), C28H48O4, charge 0, SMILES CC(C)[C@H](C)[C@@H](O)[C@H](O)[C@@H](C)[C@H]1CC[C@H]2[C@@H]3CC(=O)[C@H]4C[C@H](O)CC[C@]4(C)[C@H]3CC[C@]12C
- O2 (MNXM735438; chebi:15379), O2, charge 0, SMILES O=O
- NADPH (MNXM738702; chebi:57783), C21H26N7O17P3, charge -4, SMILES NC(=O)C1=CN([C@@H]2O[C@H](COP(=O)([O-])OP(=O)([O-])OC[C@H]3O[C@@H](N4C=NC5=C4N=CN=C5N)[C@H](OP(=O)([O-])[O-])[C@@H]3O)[C@@H](O)[C@H]2O)C=CC1
- NADP(+) (MNXM5; chebi:58349), C21H25N7O17P3, charge -3, SMILES NC(=O)C1=CC=C[N+]([C@@H]2O[C@H](COP(=O)([O-])OP(=O)([O-])OC[C@H]3O[C@@H](N4C=NC5=C4N=CN=C5N)[C@H](OP(=O)([O-])[O-])[C@@H]3O)[C@@H](O)[C@H]2O)=C1
- 7-oxatyphasterol (MNXM726214; metacycM:CPD-12497), C28H48O5, charge 0, SMILES CC(C)[C@H](C)[C@@H](O)[C@H](O)[C@@H](C)C1CCC2C3COC(=O)[C@H]4C[C@H](O)CC[C@]4(C)C3CC[C@@]21C
- H2O (WATER; mnx:WATER), H2O, charge 0, SMILES [H]O[H]
EC numbers: 1.14.13.-

The same reaction in each source database:
- ModelSEED rxn21920 (RXN-11538.c): NADPH + O2 + H+ + Typhasterol = H2O + NADP + 7-Oxatyphasterol
